Naphthalene degradation (pae00626)

Organism: Pseudomonas aeruginosa PAO1
Source: PAMDB

Metabolites
(2-Naphthyl)methanol; 1-Hydroxymethylnaphthalene; 2-Naphthaldehyde; Aldehyde; Hydrogen ion; NAD; NADH; Succinyl-CoA